RHEA:56656: 3-dehydro-bile acid Delta(4,6)-reductase

Enzyme classification: EC 1.3.1.114, 3-dehydro-bile acid Delta(4,6)-reductase
Equation: 12alpha-hydroxy-3-oxochol-4-en-24-oyl-CoA + NAD(+) = 12alpha-hydroxy-3-oxochola-4,6-dien-24-oyl-CoA + NADH + H(+)
Left side:
- 12alpha-hydroxy-3-oxochol-4-en-24-oyl-CoA [12α-hydroxy-3-oxochol-4-en-24-oyl-CoA(4−)]: CHEBI:140635; formula C45H66N7O19P3S, charge -4; SMILES C[C@H](CCC(=O)SCCNC(=O)CCNC(=O)[C@H](O)C(C)(C)COP(=O)([O-])OP(=O)([O-])OC[C@H]1O[C@@H](n2cnc3c(N)ncnc32)[C@H](O)[C@@H]1OP(=O)([O-])[O-])[C@H]1CC[C@H]2[C@@H]3CCC4=CC(=O)CC[C@]4(C)[C@H]3C[C@H](O)[C@]12C
- NAD(+) [NAD(1−)]: CHEBI:57540; formula C21H26N7O14P2, charge -1; SMILES NC(=O)c1ccc[n+]([C@@H]2O[C@H](COP(=O)([O-])OP(=O)([O-])OC[C@H]3O[C@@H](n4cnc5c(N)ncnc54)[C@H](O)[C@@H]3O)[C@@H](O)[C@H]2O)c1
Right side:
- 12alpha-hydroxy-3-oxochola-4,6-dien-24-oyl-CoA [12α-hydroxy-3-oxochola-4,6-dien-24-oyl-CoA(4−)]: CHEBI:132978; formula C45H64N7O19P3S, charge -4; SMILES C[C@H](CCC(=O)SCCNC(=O)CCNC(=O)[C@H](O)C(C)(C)COP(=O)([O-])OP(=O)([O-])OC[C@H]1O[C@@H](n2cnc3c(N)ncnc32)[C@H](O)[C@@H]1OP(=O)([O-])[O-])[C@H]1CC[C@H]2[C@@H]3C=CC4=CC(=O)CC[C@]4(C)[C@H]3C[C@H](O)[C@]12C
- NADH [NADH(2−)]: CHEBI:57945; formula C21H27N7O14P2, charge -2; SMILES NC(=O)C1=CN([C@@H]2O[C@H](COP(=O)([O-])OP(=O)([O-])OC[C@H]3O[C@@H](n4cnc5c(N)ncnc54)[C@H](O)[C@@H]3O)[C@@H](O)[C@H]2O)C=CC1
- H(+) [hydron]: CHEBI:15378; formula H, charge 1; SMILES [H+]
Reaction SMILES (left to right): [H][C@@]12CCC3=CC(=O)CC[C@]3(C)[C@@]1([H])C[C@H](O)[C@@]1(C)[C@@]2([H])CC[C@]1([H])[C@]([H])(C)CCC(=O)SCCNC(=O)CCNC(=O)[C@H](O)C(C)(C)COP(=O)([O-])OP(=O)([O-])OC[C@H]1O[C@@H](N2C=NC3=C2N=CN=C3N)[C@H](O)[C@@H]1OP(=O)([O-])[O-].NC(=O)C1=CC=C[N+]([C@@H]2O[C@H](COP(=O)([O-])OP(=O)([O-])OC[C@H]3O[C@@H](N4C=NC5=C4N=CN=C5N)[C@H](O)[C@@H]3O)[C@@H](O)[C@H]2O)=C1>>[H][C@@]12/C=C\C3=CC(=O)CC[C@]3(C)[C@@]1([H])C[C@H](O)[C@@]1(C)[C@@]2([H])CC[C@]1([H])[C@]([H])(C)CCC(=O)SCCNC(=O)CCNC(=O)[C@H](O)C(C)(C)COP(=O)([O-])OP(=O)([O-])OC[C@H]1O[C@@H](N2C=NC3=C2N=CN=C3N)[C@H](O)[C@@H]1OP(=O)([O-])[O-].NC(=O)C1=CN([C@@H]2O[C@H](COP(=O)([O-])OP(=O)([O-])OC[C@H]3O[C@@H](N4C=NC5=C4N=CN=C5N)[C@H](O)[C@@H]3O)[C@@H](O)[C@H]2O)C=CC1.[H+]
Status: approved, chemically balanced.
Cross-references: MetaCyc RXN-17402; KEGG R12108

Enzymes curated in Swiss-Prot (1 proteins, 1 organisms):
- Clostridium scindens (strain ATCC 35704 / DSM 5676 / VPI 13733 / 19): baiN, 3-dehydro-bile acid delta(4,6)-reductase (B0NAQ4; experimental; PMID:29217478)

Literature: PMID:29217478
